Thermodynamics of the reactions of _-amylase (EC 3.2.1.2), NIST TECRDB

α,α-trehalose(aq) + H2O(l) = 2 D-glucose(aq)
  Tewari Y.B.; Goldberg R.N.; Biophys. Chem.; 40 59 (1991). Method: calorimetry. Buffer: sodium acetate (0.1 mol dm-3).
  - ΔH 4.73 kJ/mol, T 298.15 K, pH 5.65
,-trehalose(aq) + H2O(l) = 2 D-glucose(aq)
  Tewari Y.B.; Goldberg R.N.; Biophys. Chem.; 40 59 (1991). Method: HPLC. Buffer: sodium acetate (0.1 mol dm-3).
  - K' 123, T 292.25 K, pH 5.65, rating A
  - K' 115, T 310.25 K, pH 5.65, rating A
  - K' 119, T 298.15 K, pH 5.65, rating A
  - K' 122, T 286.45 K, pH 5.65, rating A
  - K' 118, T 304.55 K, pH 5.65, rating A
maltotetraose(aq) + H2O(l) = 2 maltose(aq)
  Okada G.; Genghof D.S.; Hehre E.J.; Dempum Kagaku; 25 113 (1978). Method: paper chromatography.
  - K' 335, T 303.15 K, rating C